Tolmetin
Rattus norvegicus, Comparative Toxicogenomics Database, MeSH D014046

Tolmetin results in decreased activity of protein:
- Tdo2 (PMID 16952380)

Interactions in context:
- [Tolmetin results in decreased activity of TDO2 protein] which results in decreased abundance of Dopamine (PMID 16952380)
- [Tolmetin results in decreased activity of TDO2 protein] which results in increased abundance of Melatonin (PMID 16952380)
- [Tolmetin results in decreased activity of TDO2 protein] which results in increased abundance of Serotonin (PMID 16952380)

Effects on cell and tissue processes:
- Tolmetin inhibits the reaction [Quinolinic Acid results in increased cell death], in Hippocampus, Neurons, Cells, Cultured (PMID 17266991)
- Tolmetin inhibits the reaction [Quinolinic Acid results in increased response to oxidative stress], in Hippocampus, Neurons, Cells, Cultured (PMID 17266991)
